Tretinoin
Salamandridae, Comparative Toxicogenomics Database, MeSH D014212

Interactions in context:
- [Tretinoin co-treated with SIX3 protein] results in increased expression of BMPR1A mRNA (PMID 16341014)
- [Tretinoin co-treated with SIX3 protein] results in increased expression of PAX6 mRNA (PMID 16341014)
- [Tretinoin co-treated with SIX3 protein] results in increased expression of SIX3 mRNA (PMID 16341014, 16341014)
